pparab (ZFIN:ZDB-GENE-990415-211)
GO-CAM causal activity model. Organism: Danio rerio.

Annotated activities:
- pparab acts causally upstream of or within cellular response to cold [direct assay: PMID 16990399]
- pparab acts causally upstream of or within response to activity [direct assay: PMID 16990399]